TreR (RgrA) - Streptococcaceae
Streptococcaceae, RegPrecise 3

Biological process: Trehalose utilization
Effector: Trehalose-6-phosphate
Regulator family: GntR/Others
Regulator type: Transcription factor
Genomes: Lactococcus lactis subsp. cremoris SK11 (5 genes); Lactococcus lactis subsp. lactis Il1403 (5 genes)
Most common sites: TTAACTTGTACGTACAACTGCA, TGCAGTTGTACGTACAAGTTAA, TGAAGTTGTACGTACAAGTTAA, TTAACTTGTACGTACAACTTCA

Regulated gene orthologs, most conserved first:
- treP (Trehalose-specific PTS, IIBC component (EC 2.7.1.69)): 2 of 2 genomes (LACR_0481, L37338)
- trePP (Trehalose 6-phosphate phosphorylase (EC 2.4.1.216)): 2 of 2 genomes (LACR_0483, L39593)
- pgmB (Beta-phosphoglucomutase (EC 5.4.2.6)): 2 of 2 genomes (LACR_0484, L0001)
- treR (Trehalose utilization transcriptional regulator RgrA, GntR family): 2 of 2 genomes (LACR_0480, L0150)
